PSMA5: pathway-derived functional interactions
Reactome functional interaction network. Organism: Homo sapiens.

PSMA5 acts on [catalysis] AMER1, ANAPC1, ANAPC10, ANAPC11, ANAPC15, ANAPC16, ANAPC2, ANAPC4, ANAPC5, ANAPC7, APC, APOBEC3G, AURKA, AURKB, AXIN1, AXIN2, BIRC2, BIRC3, BTRC, BUB1B, BUB3, CCDC22, CCND1, CCNE1, CCNE2, CD4, CD40, CD40LG, CDC16, CDC20, CDC23, CDC25A, CDC26, CDC27, CDC6, CDK1, CDK2, CDKN1A, CDKN1B, CFTR, CKS1B, COMMD1, COP1, CRY1, CRY2, CSNK1A1, CTNNB1, CUL1, CUL2, CUL3, CUL5, DVL1, DVL2, DVL3, EGLN1, EGLN3, ELOB, ELOC, EPAS1, FBXL7, FBXO5, FZR1, GLI1, GLI2, GLI3, GMNN, GPR37, GSK3B, GTSE1, HECW1, HIF1A, HIF3A, HIVEP3, HNRNPD, ITCH, KLHL12, LIMD1, LTA, LTB, LTBR, MAD2L1, MAP3K14, MAPK6, NF1, NFE2L2, NFKB1, NFKB2, NFKBIA, NFKBIB, NFKBIE, NOTCH4, NUMB, OAZ1, OAZ2, OAZ3, ODC1, ORC1, PAK2, PER1, PER2, PLK1, PRICKLE1, PRKN, PTEN, PTTG1, RB1, RBX1, REL, RELA, RELB, RNF146, ROBO3, RPS27A, RUNX2, RUNX3, SEPTIN5, SHH, SKP1, SKP2, SMURF2, SNCAIP, SPOP, SPRED1, SUFU, TH, TNF, TNFRSF11A, TNFRSF12A, TNFRSF13C, TNFRSF1B, TNFSF11, TNFSF12, TNFSF13B, TNFSF14, TNKS, TNKS2, TP53, TP73, TRAF2, TRAF3, UBA52, UBB, UBC, UBE2C, UBE2D1, UBE2E1, UBE2S, UBXN7, VHL, WWP1.
PSMA5 acts on [catalysis] ZSWIM8.
PSMA5 acts on and is acted on by [catalysis] SNCA.
PSMA5 is functionally linked, without direction, to [same complex, shared input] ADRM1, NEDD8, NUB1, POMP, PSMA1, PSMA2, PSMA3, PSMA4, PSMA6, PSMA7, PSMA8, PSMB1, PSMB10, PSMB11, PSMB2, PSMB3, PSMB4, PSMB5, PSMB6, PSMB7, PSMB8, PSMB9, PSMC1, PSMC2, PSMC3, PSMC4, PSMC5, PSMC6, PSMD1, PSMD11, PSMD12, PSMD13, PSMD14, PSMD2, PSMD3, PSMD6, PSMD7, PSMD8, PSME1, PSME2, PSME3, PSME4, PSMF1, PSMG1, PSMG2, PSMG3, PSMG4, RIPPLY2, SEM1, TBX6, UBD, UCHL5, USP14.
PSMA5 is functionally linked, without direction, to [shared input] PAAF1, PSMD10, PSMD4, PSMD5.